Regulated operon: yxeB
Organism: Bacillus subtilis 168
Source: DBTBS 4.1

Genes
Genes Synonyms Direction Genome position Function COG ID
yxeB
+ 4067183..4068148 COG0614P

Operon evidence: Northern blotting (1.1 kb transcript); upstream and downstream genes are on the opposite strand
Reference: Baichoo N, et al. (2002), Yoshida K, et al. (2000), BSORF

Promoters

Binding factor Regulation Location Absolute position Binding seq.(cis-element) Experimental evidence
Fur Negative ND 4067117..4067166 CTATATTATTAATTGATAATGATAATCATTACTAATCTATTGAGATACAT Baichoo N, et al. (2002): FT
Ollinger J, et al. (2006): DB SDS-PAGE

Terminator

Terminator sequence Absolute position Position from stop codon Free energy [kcal/mol] Downstream of
AAAAACGGCACAGTCATGACGCTGTGCCGTTTTTTATGATTCAC
     >>>>>>>>>      <<<<<<<<<
4068154..4068177
6..29
-17.4
yxeB
